Reactions with no subsystem in Nitrosomonas europaea (part 2 of 3)
Subsystem of Canto-Encalada2022-FBA of simultaneous degradation of ammonia and pollutants (BioModels BIOMD0000001061), a genome-scale metabolic model of Nitrosomonas europaea. It holds 352 reactions and 173 genes.

reaction | equation | compartment | EC | gene rule | PMID
Enoyl-[acyl-carrier-protein] reductase (NADH) (n-C8:0) | H+ + NADH + Trans-Oct-2-enoyl-[acyl-carrier protein] => NAD+ + Octanoyl-ACP (n-C8:0ACP) | cytosol | 2.3.1.- | ALW85_RS11515 | -
Fatty acid  CoA ligase  tetradecanoate | ATP + CoA + Tetradecanoate (n-C14:0) <=> AMP + Diphosphate + Tetradecanoyl-CoA (n-C14:0CoA) | cytosol | - | ALW85_RS05840 or ALW85_RS12250 or ALW85_RS11680 or ALW85_RS08090 | -
Fatty acid  CoA ligase  octadecanoate | ATP + CoA + Octadecanoate (n-C18:0) <=> AMP + Diphosphate + Stearoyl-CoA (n-C18:0CoA) | cytosol | 6.2.1.3 | ALW85_RS05840 or ALW85_RS12250 or ALW85_RS11680 or ALW85_RS08090 | -
Acyl-CoA dehydrogenase (octadecanoyl-CoA) | FAD + Stearoyl-CoA (n-C18:0CoA) <=> FADH2 + Trans-Octadec-2-enoyl-CoA | cytosol | - | ALW85_RS08085 | -
Guanylate kinase  GMPdATP | DATP + GMP <=> DADP + GDP | cytosol | 2.7.4.8 | ALW85_RS11780 | -
GTP cyclohydrolase II | GTP + 3 H2O => 2 5 Diamino 6 hydroxy 4 5 phosphoribosylamino pyrimidine + Formate + 2 H+ + Diphosphate | cytosol | - | ALW85_RS13330 | -
Diaminohydroxyphosphoribosylaminopyrimidine deaminase | 2 5 Diamino 6 hydroxy 4 5 phosphoribosylamino pyrimidine + H+ + H2O => 5-Amino-6-(5'-phosphoribosylamino)uracil + Ammonium | cytosol | - | ALW85_RS04145 | -
Histidinol dehydrogenase | H2O + L-Histidinol + 2 NAD+ => 3 H+ + L-Histidine + 2 NADH | cytosol | 1.1.1.23 | ALW85_RS04560 | -
Hydroxymethylpyrimidine kinase (ATP) | 4-Amino-5-hydroxymethyl-2-methylpyrimidine + ATP => 4-Amino-2-methyl-5-phosphomethylpyrimidine + ADP + H+ | cytosol | 2.7.1.49 | ALW85_RS07460 | -
Phosphomethylpyrimidine kinase | 4-Amino-2-methyl-5-phosphomethylpyrimidine + ATP => 2-Methyl-4-amino-5-hydroxymethylpyrimidine diphosphate + ADP | cytosol | 2.7.4.7 | ALW85_RS07460 | -
Ketol-acid reductoisomerase (2,3-dihydroxy-3-methylbutanoate) | (R)-2,3-Dihydroxy-3-methylbutanoate + NADP+ <=> (S)-2-Acetolactate + H+ + NADPH | cytosol | 1.1.1.383, 1.1.1.86 | ALW85_RS06890 | -
Ketol-acid reductoisomerase (2-Acetolactate) | (S)-2-Aceto-2-hydroxybutanoate + H+ + NADPH <=> (R)-2,3-Dihydroxy-3-methylpentanoate + NADP+ | cytosol | 1.1.1.86 | ALW85_RS06890 | -
Lacaldehyde reductase (S-propane-1,2-diol forming) | H+ + L-Lactaldehyde + NADH <=> (S)-Propane-1,2-diol + NAD+ | cytosol | 1.1.1.77 | ALW85_RS03255 | -
Murein D,D-carboxypeptidase (murein5p3p) (periplasm) | H2O + Two linked disacharide pentapeptide and tripeptide murein units (uncrosslinked, middle of chain) => D-Alanine + Two linked disacharide tetrapeptide and tripeptide murein units (uncrosslinked, middle of chain) | extracellular space | 3.4.16.4 | ALW85_RS07765 | -
2C-methyl-D-erythritol 2,4 cyclodiphosphate dehydratase | 2-C-methyl-D-erythritol 2,4-cyclodiphosphate + NADH => 1-hydroxy-2-methyl-2-(E)-butenyl 4-diphosphate + H2O + NAD+ | cytosol | - | ALW85_RS00780 | -
1-hydroxy-2-methyl-2-(E)-butenyl 4-diphosphate reductase (dmpp) | H+ + 1-hydroxy-2-methyl-2-(E)-butenyl 4-diphosphate + NADH => Dimethylallyl diphosphate + H2O + NAD+ | cytosol | 1.17.1.2 | ALW85_RS03400 | -
1-hydroxy-2-methyl-2-(E)-butenyl 4-diphosphate reductase (ipdp) | H+ + 1-hydroxy-2-methyl-2-(E)-butenyl 4-diphosphate + NADH => H2O + Isopentenyl diphosphate + NAD+ | cytosol | 1.17.1.2 | ALW85_RS03400 | -
Undecaprenyl diphosphate synthase | Farnesyl diphosphate + 8 Isopentenyl diphosphate => 8 Diphosphate + Undecaprenyl diphosphate | cytosol | 2.5.1.31 | ALW85_RS08920 | -
Undecaprenyl-diphosphatase | H2O + Undecaprenyl diphosphate => H+ + Phosphate + Undecaprenyl phosphate | cytosol | - | ALW85_RS00215 | -
Phospho-N-acetylmuramoyl-pentapeptide-transferase (meso-2,6-diaminopimelate) | Undecaprenyl phosphate + UDP-N-acetylmuramoyl-L-alanyl-D-glutamyl-meso-2,6-diaminopimeloyl-D-alanyl-D-alanine => Undecaprenyl-diphospho-N-acetylmuramoyl-L-alanyl-D-glutamyl-meso-2,6-diaminopimeloyl-D-alanyl-D-alanine + UMP | cytosol | 2.7.8.13 | ALW85_RS05155 | -
Murein polymerizing transglycosylase | 2 Undecaprenyl-diphospho-N-acetylmuramoyl-(N-acetylglucosamine)-L-ala-D-glu-meso-2,6-diaminopimeloyl-D-ala-D-ala => 2 H+ + Two linked disacharide pentapeptide murein units (uncrosslinked, middle of chain) + 2 Undecaprenyl diphosphate | extracellular space | - | ALW85_RS12085 | -
Murein crosslinking transpeptidase 1A:(A2pm->D-ala) (periplasm) | Two linked disacharide pentapeptide murein units (uncrosslinked, middle of chain) => D-Alanine + Two disacharide linked murein units, pentapeptide crosslinked tetrapeptide (A2pm->D-ala) (middle of chain) | extracellular space | - | ALW85_RS10770 or ALW85_RS12085 | -
Murein D,D-carboxypeptidase (murein5px4p) (periplasm) | H2O + Two disacharide linked murein units, pentapeptide crosslinked tetrapeptide (A2pm->D-ala) (middle of chain) => D-Alanine + Two disacharide linked murein units, tetrapeptide corsslinked tetrapeptide (A2pm->D-ala) (middle of chain) | extracellular space | 3.4.16.4 | ALW85_RS07765 | -
Murein crosslinking transpeptidase 1B:(A2pm->A2pm) (periplasm) | Two linked disacharide pentapeptide murein units (uncrosslinked, middle of chain) => D-Alanyl-D-alanine + Two disacharide linked murein units, pentapeptide corsslinked tripeptide (A2pm->A2pm) (middle of chain) | extracellular space | - | ALW85_RS12085 | -
Murein D,D-carboxypeptidase (murein5p5p) (periplasm) | H2O + Two linked disacharide pentapeptide murein units (uncrosslinked, middle of chain) => D-Alanine + Two linked disacharide pentapeptide and tetrapeptide murein units (uncrosslinked, middle of chain) | extracellular space | 3.4.16.4 | ALW85_RS07765 | -
Murein D,D-carboxypeptidase (murein5p4p) (periplasm) | H2O + Two linked disacharide pentapeptide and tetrapeptide murein units (uncrosslinked, middle of chain) => D-Alanine + Two linked disacharide tetrapeptide murein units (uncrosslinked, middle of chain) | extracellular space | 3.4.16.4 | ALW85_RS07765 | -
Murein polymerizing transglycosylase 2 (three linked units) | Two linked disacharide pentapeptide murein units (uncrosslinked, middle of chain) + Undecaprenyl-diphospho-N-acetylmuramoyl-(N-acetylglucosamine)-L-ala-D-glu-meso-2,6-diaminopimeloyl-D-ala-D-ala => H+ + Three linked disacharide pentapeptide murein units (uncrosslinked, middle of chain) + Undecaprenyl diphosphate | extracellular space | - | ALW85_RS12085 | -
Murein crosslinking transpeptidase 1A:(A2pm->D-ala) (periplasm) | Three linked disacharide pentapeptide murein units (uncrosslinked, middle of chain) => 2 D-Alanine + Three disacharide linked murein units (pentapeptide crosslinked tetrapeptide (A2pm->D-ala) tetrapeptide corsslinked tetrapeptide (A2pm->D-ala)) (middle of chain) | extracellular space | - | ALW85_RS12085 | -
Murein D,D-carboxypeptidase (murein5px4px4p) (periplasm) | H2O + Three disacharide linked murein units (pentapeptide crosslinked tetrapeptide (A2pm->D-ala) tetrapeptide corsslinked tetrapeptide (A2pm->D-ala)) (middle of chain) => D-Alanine + Three disacharide linked murein units (tetrapeptide crosslinked tetrapeptide (A2pm->D-ala) & tetrapeptide corsslinked tetrapeptide (A2pm->D-ala)) (middle of chain) | extracellular space | 3.4.16.4 | ALW85_RS07765 | -
Undecaprenyl-diphosphatase (periplasm) | H2O + Undecaprenyl diphosphate => H+ + Phosphate + Undecaprenyl phosphate | extracellular space | - | ALW85_RS00215 | -
Inorganic diphosphatase | H2O + Diphosphate => H+ + 2 Phosphate | cytosol | 3.6.1.1 | ALW85_RS10070 | -
Propionate kinase | ADP + Propanoyl phosphate <=> ATP + Propionate (n-C3:0) | cytosol | 2.7.2.15 | ALW85_RS11140 | -
Acetate-CoA ligase (ADP-forming) | ATP + CoA + Propionate (n-C3:0) => ADP + Phosphate + Propanoyl-CoA | cytosol | 6.2.1.13 | ALW85_RS12210 | -
Phosphoribosylformylglycinamidine synthase | ATP + N2-Formyl-N1-(5-phospho-D-ribosyl)glycinamide + L-Glutamine + H2O => ADP + 2-(Formamido)-N1-(5-phospho-D-ribosyl)acetamidine + L-Glutamate + H+ + Phosphate | cytosol | 6.3.5.3 | ALW85_RS00110 | -
Phosphoribosylaminoimidazole synthase | ATP + 2-(Formamido)-N1-(5-phospho-D-ribosyl)acetamidine => ADP + 5-amino-1-(5-phospho-D-ribosyl)imidazole + 2 H+ + Phosphate | cytosol | 6.3.3.1 | ALW85_RS00490 | -
5-hydroxybenzimidazole synthase | 5-amino-1-(5-phospho-D-ribosyl)imidazole => 5-hydroxybenzimidazole + Formate + Ammonium + Phosphate | cytosol | - | - | -
5-hydroxybenzimidazole methyltransferase | 5-hydroxybenzimidazole + 2 S-Adenosyl-L-methionine + NADPH => 2 S-Adenosyl-L-homocysteine + 5,6-Dimethylbenzimidazole + H+ + H2O + NADP+ | cytosol | - | - | -
Phosphoribosylaminoimidazole carboxylase | 5-amino-1-(5-phospho-D-ribosyl)imidazole + CO2 <=> 5-amino-1-(5-phospho-D-ribosyl)imidazole-4-carboxylate + H+ | cytosol | 4.1.1.21 | ALW85_RS04540 | -
4-amino-2-methyl-5-phosphomethylpyrimidine synthetase | 5-amino-1-(5-phospho-D-ribosyl)imidazole + H2O + NAD+ => 4-Amino-2-methyl-5-phosphomethylpyrimidine + 2 Formate + 3 H+ + NADH | cytosol | - | ALW85_RS00210 | -
Sulfate adenyltransferase | ATP + GTP + H2O + Sulfate => Adenosine 5'-phosphosulfate + GDP + Phosphate + Diphosphate | cytosol | 2.7.7.4 | ALW85_RS04480 and ALW85_RS04485 | -
Adenosine 5'-phosphosulfate reductase; | Adenosine 5'-phosphosulfate + Reduced thioredoxin <=> AMP + 2 H+ + Sulfite + Oxidized thioredoxin | cytosol | 1.8.4.10 | ALW85_RS04475 | -
Sirohydrochlorin cobaltochelatase | Co2+ + Dihydrosirohydrochlorin => Cobalt-precorrin-2 + 3 H+ | cytosol | 4.99.1.3 | - | -
Precorrin-2 C20-methyltransferase | S-Adenosyl-L-methionine + Cobalt-precorrin-2 => S-Adenosyl-L-homocysteine + Cobalt-precorrin 3 + H+ | cytosol | 2.1.1.151 | - | -
Threonine phosphotransferase | O-Phospho-L-serine + L-Threonine => L-Serine + L-Threonine O-3-phosphate | cytosol | - | - | -
Seryl-tRNA synthetase (selenocystein) | ATP + L-Serine + TRNA(SeCys) => AMP + Diphosphate + L-Seryl-tRNA(Sec) | cytosol | 6.1.1.11 | ALW85_RS00935 | -
Trans-2-decenoyl-ACP isomerase | Trans-Dec-2-enoyl-[acyl-carrier protein] <=> Cis-dec-3-enoyl-[acyl-carrier protein] (n-C10:1) | cytosol | - | ALW85_RS08890 | -
3-oxoacyl-[acyl-carrier-protein] synthase (n-C12:1) | Cis-dec-3-enoyl-[acyl-carrier protein] (n-C10:1) + H+ + Malonyl-[acyl-carrier protein] => 3-oxo-cis-dodec-5-enoyl-[acyl-carrier protein] + Acyl carrier protein + CO2 | cytosol | 2.3.1.41 | ALW85_RS08610 | -
3-oxoacyl-[acyl-carrier-protein] reductase (n-C12:1) | 3-oxo-cis-dodec-5-enoyl-[acyl-carrier protein] + H+ + NADPH => (R)-3-hydroxy-cis-dodec-5-enoyl-[acyl-carrier protein] + NADP+ | cytosol | 1.1.1.100 | ALW85_RS08600 | -
3-hydroxyacyl-[acyl-carrier-protein] dehydratase (n-C12:1) | (R)-3-hydroxy-cis-dodec-5-enoyl-[acyl-carrier protein] => H2O + Trans-3-cis-5-dodecenoyl-[acyl-carrier protein] | cytosol | 4.2.1.61 | ALW85_RS08890 | -
Enoyl-[acyl-carrier-protein] reductase (NADH) (n-C12:1) | H+ + NADH + Trans-3-cis-5-dodecenoyl-[acyl-carrier protein] => Cis-dodec-5-enoyl-[acyl-carrier protein] (n-C12:1) + NAD+ | cytosol | 1.3.1.9 | ALW85_RS11515 | -
3-oxoacyl-[acyl-carrier-protein] synthase (n-C14:1) | Cis-dodec-5-enoyl-[acyl-carrier protein] (n-C12:1) + H+ + Malonyl-[acyl-carrier protein] => 3-oxo-cis-myristol-7-eoyl-[acyl-carrier protein] + Acyl carrier protein + CO2 | cytosol | 2.3.1.41 | ALW85_RS08610 | -
3-oxoacyl-[acyl-carrier-protein] reductase (n-C14:1) | 3-oxo-cis-myristol-7-eoyl-[acyl-carrier protein] + H+ + NADPH => (R)-3-hydroxy-cis-myristol-7-eoyl-[acyl-carrier protein] + NADP+ | cytosol | 1.1.1.100 | ALW85_RS08600 | -
3-hydroxyacyl-[acyl-carrier-protein] dehydratase (n-C14:1) | (R)-3-hydroxy-cis-myristol-7-eoyl-[acyl-carrier protein] => H2O + Trans-3-cis-7-myristoleoyl-[acyl-carrier protein] | cytosol | 4.2.1.61 | ALW85_RS08890 | -
Enoyl-[acyl-carrier-protein] reductase (NADH) (n-C14:1) | H+ + NADH + Trans-3-cis-7-myristoleoyl-[acyl-carrier protein] => NAD+ + Cis-tetradec-7-enoyl-[acyl-carrier protein] (n-C14:1) | cytosol | 1.3.1.9 | ALW85_RS11515 | -
Enoyl-[acyl-carrier-protein] reductase (NADPH) (n-C14:1) | H+ + NADPH + Trans-3-cis-7-myristoleoyl-[acyl-carrier protein] => NADP+ + Cis-tetradec-7-enoyl-[acyl-carrier protein] (n-C14:1) | cytosol | 1.3.1.10 | ALW85_RS11515 | -
Enoyl-[acyl-carrier-protein] reductase (NADPH) (n-C12:1) | H+ + NADPH + Trans-3-cis-5-dodecenoyl-[acyl-carrier protein] => Cis-dodec-5-enoyl-[acyl-carrier protein] (n-C12:1) + NADP+ | cytosol | 1.3.1.10 | ALW85_RS11515 | -
Glycerol techoic acid synthesis (D-ala, n=25) | 25 D-Alanine + 25 ATP + 25 CDPglycerol + UDP-N-acetyl-D-mannosamine => 25 AMP + 25 CMP + 26 H+ + 25 Diphosphate + Glycerol teichoic acid (n=25), unlinked, D-ala (specific CL) + UDP | cytosol | - | - | -
Thiamine kinase | ATP + Thiamin => ADP + H+ + Thiamin monophosphate | cytosol | 2.7.1.89 | - | -
UDP-N-acetylmuramoyl-L-alanyl-D-glutamyl-meso-2,6-diaminopimelate synthetase | Meso-2,6-Diaminoheptanedioate + ATP + UDP-N-acetylmuramoyl-L-alanyl-D-glutamate => ADP + H+ + Phosphate + UDP-N-acetylmuramoyl-L-alanyl-D-gamma-glutamyl-meso-2,6-diaminopimelate | cytosol | 6.3.2.13 | ALW85_RS05145 | -
UDP-N-acetylmuramoyl-L-alanyl-D-glutamyl-meso-2,6-diaminopimeloyl-D-alanyl-D-alanine synthetase | D-Alanyl-D-alanine + ATP + UDP-N-acetylmuramoyl-L-alanyl-D-gamma-glutamyl-meso-2,6-diaminopimelate => ADP + H+ + Phosphate + UDP-N-acetylmuramoyl-L-alanyl-D-glutamyl-meso-2,6-diaminopimeloyl-D-alanyl-D-alanine | cytosol | 6.3.2.10 | ALW85_RS05150 | -
2-acyl-glycerophospho-ethanolamine acyltransferase (n-C12:0) | ATP + 2-Acyl-sn-glycero-3-phosphoethanolamine (n-C12:0) + Dodecanoate (n-C12:0) => AMP + Diphosphate + Phosphatidylethanolamine (didodecanoyl, n-C12:0) | cytosol | - | ALW85_RS12630 | -
2-acyl-glycerophospho-ethanolamine acyltransferase (n-C14:0) | ATP + Tetradecanoate (n-C14:0) + 2-Acyl-sn-glycero-3-phosphoethanolamine (n-C14:0) => AMP + Phosphatidylethanolamine (ditetradecanoyl, n-C14:0) + Diphosphate | cytosol | - | ALW85_RS12630 | -
2-acyl-glycerophospho-ethanolamine acyltransferase (n-C14:1) | ATP + 2-Acyl-sn-glycero-3-phosphoethanolamine (n-C14:1) + Tetradecenoate (n-C14:1) => AMP + Diphosphate + Phosphatidylethanolamine (ditetradec-7-enoyl, n-C14:1) | cytosol | - | ALW85_RS12630 | -
2-acyl-glycerophospho-ethanolamine acyltransferase (n-C16:0) | ATP + Hexadecanoate (n-C16:0) + 2-Acyl-sn-glycero-3-phosphoethanolamine (n-C16:0) => AMP + Phosphatidylethanolamine (dihexadecanoyl, n-C16:0) + Diphosphate | cytosol | 2.3.1.40 | ALW85_RS12630 | -
2-acyl-glycerophospho-ethanolamine acyltransferase (n-C16:1) | ATP + 2-Acyl-sn-glycero-3-phosphoethanolamine (n-C16:1) + Hexadecenoate (n-C16:1) => AMP + Phosphatidylethanolamine (dihexadec-9enoyl, n-C16:1) + Diphosphate | cytosol | - | ALW85_RS12630 | -
2-acyl-glycerophospho-ethanolamine acyltransferase (n-C18:0) | ATP + Octadecanoate (n-C18:0) + 2-Acyl-sn-glycero-3-phosphoethanolamine (n-C18:0) => AMP + Diphosphate + Phosphatidylethanolamine (dioctadecanoyl, n-C18:0) | cytosol | 2.3.1.40 | ALW85_RS12630 | -
2-acyl-glycerophospho-ethanolamine acyltransferase (n-C18:1) | ATP + 2-Acyl-sn-glycero-3-phosphoethanolamine (n-C18:1) + Octadecenoate (n-C18:1) => AMP + Phosphatidylethanolamine (dioctadec-11-enoyl, n-C18:1) + Diphosphate | cytosol | - | ALW85_RS12630 | -
2-acyl-glycerophospho-glycerol acyltransferase (n-C12:0) | ATP + Dodecanoate (n-C12:0) + 2-Acyl-sn-glycero-3-phosphoglycerol (n-C12:0) => AMP + Phosphatidylglycerol (didodecanoyl, n-C12:0) + Diphosphate | cytosol | - | ALW85_RS12630 | -
2-acyl-glycerophospho-glycerol acyltransferase (n-C14:0) | ATP + Tetradecanoate (n-C14:0) + 2-Acyl-sn-glycero-3-phosphoglycerol (n-C14:0) => AMP + Phosphatidylglycerol (ditetradecanoyl, n-C14:0) + Diphosphate | cytosol | - | ALW85_RS12630 | -
2-acyl-glycerophospho-glycerol acyltransferase (n-C14:1) | ATP + Tetradecenoate (n-C14:1) + 2-Acyl-sn-glycero-3-phosphoglycerol (n-C14:1) => AMP + Diphosphate + Phosphatidylglycerol (ditetradec-7-enoyl, n-C14:1) | cytosol | - | ALW85_RS12630 | -
2-acyl-glycerophospho-glycerol acyltransferase (n-C16:0) | ATP + Hexadecanoate (n-C16:0) + 2-Acyl-sn-glycero-3-phosphoglycerol (n-C16:0) => AMP + Phosphatidylglycerol (dihexadecanoyl, n-C16:0) + Diphosphate | cytosol | - | ALW85_RS12630 | -
2-acyl-glycerophospho-glycerol acyltransferase (n-C16:1) | ATP + Hexadecenoate (n-C16:1) + 2-Acyl-sn-glycero-3-phosphoglycerol (n-C16:1) => AMP + Phosphatidylglycerol (dihexadec-9-enoyl, n-C16:1) + Diphosphate | cytosol | - | ALW85_RS12630 | -
2-acyl-glycerophospho-glycerol acyltransferase (n-C18:0) | ATP + Octadecanoate (n-C18:0) + 2-Acyl-sn-glycero-3-phosphoglycerol (n-C18:0) => AMP + Phosphatidylglycerol (dioctadecanoyl, n-C18:0) + Diphosphate | cytosol | - | ALW85_RS12630 | -
2-acyl-glycerophospho-glycerol acyltransferase (n-C18:1) | ATP + Octadecenoate (n-C18:1) + 2-Acyl-sn-glycero-3-phosphoglycerol (n-C18:1) => AMP + Phosphatidylglycerol (dioctadec-11-enoyl, n-C18:1) + Diphosphate | cytosol | - | ALW85_RS12630 | -
3-hydroxybenzoyl-CoA thioesterase | H2O + 3-hydroxybenzoyl-CoA => CoA + 3-Hydroxybenzoate | cytosol | - | ALW85_RS04355 | -
Acyl-CoA dehydrogenase (hexanoyl-CoA) | FAD + Hexanoyl-CoA (n-C6:0CoA) <=> FADH2 + Trans-Hex-2-enoyl-CoA | cytosol | 1.3.99.3 | ALW85_RS08085 | -
Acyl-CoA dehydrogenase (decanoyl-CoA) | FAD + Decanoyl-CoA (n-C10:0CoA) <=> FADH2 + Trans-Dec-2-enoyl-CoA | cytosol | 1.3.99.3 | ALW85_RS08085 | -
Adentylate kinase (GTP) | AMP + GTP <=> ADP + GDP | cytosol | 2.7.4.10, 2.7.4.4 | ALW85_RS10065 | -
Adentylate kinase (ITP) | AMP + ITP <=> ADP + IDP | cytosol | - | ALW85_RS10065 | -
ADPribose diphosphatase | H2O + ADPribose => AMP + 2 H+ + Alpha-D-Ribose 5-phosphate | cytosol | 3.6.1.13 | ALW85_RS12885 | -
Phosphoribosylpyrophosphate synthetase | ATP + Alpha-D-Ribose 5-phosphate <=> AMP + H+ + 5-Phospho-alpha-D-ribose 1-diphosphate | cytosol | 2.7.6.1 | ALW85_RS09515 | -
NAPRTase (rev) | H+ + Nicotinate + 5-Phospho-alpha-D-ribose 1-diphosphate => Nicotinate D-ribonucleotide + Diphosphate | cytosol | 2.4.2.11 | - | -
Ribose-5-phosphate isomerase | Alpha-D-Ribose 5-phosphate <=> D-Ribulose 5-phosphate | cytosol | 5.3.1.6 | ALW85_RS09070 | -
Transketolase | Alpha-D-Ribose 5-phosphate + D-Xylulose 5-phosphate <=> Glyceraldehyde 3-phosphate + Sedoheptulose 7-phosphate | cytosol | 2.2.1.1 | ALW85_RS01730 | -
Phosphopentomutase | Alpha-D-Ribose 1-phosphate <=> Alpha-D-Ribose 5-phosphate | cytosol | 5.4.2.2, 5.4.2.7 | ALW85_RS09865 | -
N-Acetyl-D-glucosamine(anhydrous)N-Acetylmuramyl-tripeptide amidase | H2O + N-Acetyl-D-glucosamine(anhydrous)N-Acetylmuramyl-tripeptide => L-alanine-D-glutamate-meso-2,6-diaminoheptanedioate + N-Acetyl-D-glucosamine(anhydrous)N-Acetylmuramic acid | cytosol | - | ALW85_RS11390 | -
UDP-N-acetylmuramate:L-alanyl-gamma-D-glutamyl-meso-diaminopimelate ligase | ATP + UDP-N-acetylmuramate + L-alanine-D-glutamate-meso-2,6-diaminoheptanedioate => ADP + H+ + Phosphate + UDP-N-acetylmuramoyl-L-alanyl-D-gamma-glutamyl-meso-2,6-diaminopimelate | cytosol | - | ALW85_RS11585 | -
N-Acetyl-D-glucosamine(anhydrous)N-Acetylmuramyl beta -1,4-N-acetylglucosaminidase | H2O + N-Acetyl-D-glucosamine(anhydrous)N-Acetylmuramic acid => N-Acetyl-D-glucosamine + 1,6-anhydrous-N-Acetylmuramate | cytosol | - | ALW85_RS12100 | -
1,6-anhydrous-N-Acetylmuramate kinase | ATP + H2O + 1,6-anhydrous-N-Acetylmuramate => ADP + H+ + N-acetylmuramate 6-phosphate | cytosol | - | ALW85_RS07480 | -
N-Acetyl-D-glucosamine(anhydrous)N-Acetylmuramyl-tripeptide beta -1,4-N-acetylglucosaminidase | H2O + N-Acetyl-D-glucosamine(anhydrous)N-Acetylmuramyl-tripeptide => 1,6-anhydrous-N-Acetylmuramyl-tripeptide + N-Acetyl-D-glucosamine | cytosol | - | ALW85_RS12100 | -
Anhydrous-N-Acetylmuramyl-tripeptide amidase | H2O + 1,6-anhydrous-N-Acetylmuramyl-tripeptide => L-alanine-D-glutamate-meso-2,6-diaminoheptanedioate + 1,6-anhydrous-N-Acetylmuramate | cytosol | - | ALW85_RS11390 | -
N-Acetyl-D-glucosamine(anhydrous)N-Acetylmuramyl-tetrapeptide amidase | H2O + N-Acetyl-D-glucosamine(anhydrous)N-Acetylmuramyl-tetrapeptide => L-alanine-D-glutamate-meso-2,6-diaminoheptanedioate-D-alanine + N-Acetyl-D-glucosamine(anhydrous)N-Acetylmuramic acid | cytosol | - | ALW85_RS11390 | -
UDP-N-acetylmuramate:L-alanyl-gamma-D-glutamyl-meso-diaminopimelate-D-alanine ligase | ATP + UDP-N-acetylmuramate + L-alanine-D-glutamate-meso-2,6-diaminoheptanedioate-D-alanine => ADP + H+ + Phosphate + UDP-N-acetylmuramoyl-L-alanyl-D-gamma-glutamyl-meso-2,6-diaminopimelate-D-alanine | cytosol | - | ALW85_RS11585 | -
N-Acetyl-D-glucosamine(anhydrous)N-Acetylmuramyl-tetrapeptide beta -1,4-N-acetylglucosaminidase | H2O + N-Acetyl-D-glucosamine(anhydrous)N-Acetylmuramyl-tetrapeptide => N-Acetyl-D-glucosamine + 1,6-anhydrous-N-Acetylmuramyl-tetrapeptide | cytosol | - | ALW85_RS12100 | -
Anhydrous-N-Acetylmuramyl-tetrapeptide amidase | H2O + 1,6-anhydrous-N-Acetylmuramyl-tetrapeptide => L-alanine-D-glutamate-meso-2,6-diaminoheptanedioate-D-alanine + 1,6-anhydrous-N-Acetylmuramate | cytosol | - | ALW85_RS11390 | -
Aminopeptidase (pro-gly) | H2O + L-Prolinylglycine => Glycine + L-Proline | cytosol | - | ALW85_RS02330 or ALW85_RS03285 | -
Ap4A synthetase | 2 ATP + H+ => Diphosphate + P1,P4-Bis(5'-adenosyl) tetraphosphate | cytosol | 2.7.7 | ALW85_RS12280 | -
Ap5A hydrolase | H2O + P1,P5-Bis(5'-adenosyl) pentaphosphate => ADP + ATP + 2 H+ | cytosol | 3.6.1.61 | ALW85_RS03220 | -
L-aspartate oxidase | L-Aspartate + Ubiquinone-8 => H+ + Iminoaspartate + Ubiquinol-8 | cytosol | - | ALW85_RS09850 | -
1,4-dihydroxy-2-napthoyl-CoA thioesterase | H2O + 1,4-dihydroxy-2-napthoyl-CoA => CoA + H+ + 1,4-Dihydroxy-2-naphthoate | cytosol | - | ALW85_RS01110 | -
3-Dimethylubiquinonol 3-methyltransferase | S-Adenosyl-L-methionine + 2-Octaprenyl-3-methyl-5-hydroxy-6-methoxy-1,4-benzoquinol => S-Adenosyl-L-homocysteine + H+ + Ubiquinol-8 | cytosol | 2.1.1.64 | ALW85_RS13285 | -
DsbD reductase | Reduced thioredoxin + Fused thiol:disulfide interchange protein (oxidized) => Oxidized thioredoxin + Fused thiol:disulfide interchange protein (reduced) | cytosol | - | ALW85_RS12450 and ALW85_RS05390 | -
Enoyl-[acyl-carrier-protein] reductase (NADPH) (n-C10:0) | H+ + NADPH + Trans-Dec-2-enoyl-[acyl-carrier protein] => Decanoyl-ACP (n-C10:0ACP) + NADP+ | cytosol | 2.3.1.86 | ALW85_RS11515 | -
Enoyl-[acyl-carrier-protein] reductase (NADPH) (n-C12:0) | H+ + NADPH + Trans-Dodec-2-enoyl-[acyl-carrier protein] => Dodecanoyl-ACP (n-C12:0ACP) + NADP+ | cytosol | 2.3.1.86 | ALW85_RS11515 | -
Enoyl-[acyl-carrier-protein] reductase (NADPH) (n-C14:0) | H+ + NADPH + Trans-Tetradec-2-enoyl-[acyl-carrier protein] => Myristoyl-ACP (n-C14:0ACP) + NADP+ | cytosol | 2.3.1.86 | ALW85_RS11515 | -
Enoyl-[acyl-carrier-protein] reductase (NADPH) (n-C16:0) | H+ + NADPH + Trans-Hexadec-2-enoyl-[acyl-carrier protein] => NADP+ + Palmitoyl-ACP (n-C16:0ACP) | cytosol | 1.3.1.10 | ALW85_RS11515 | -
Enoyl-[acyl-carrier-protein] reductase (NADH) (n-C18:0) | H+ + NADH + Trans-octadec-2-enoyl-[acyl-carrier protein] => NAD+ + Octadecanoyl-ACP (n-C18:0ACP) | cytosol | 1.3.1.9 | ALW85_RS11515 | -
Enoyl-[acyl-carrier-protein] reductase (NADPH) (n-C18:0) | H+ + NADPH + Trans-octadec-2-enoyl-[acyl-carrier protein] => NADP+ + Octadecanoyl-ACP (n-C18:0ACP) | cytosol | 1.3.1.10 | ALW85_RS11515 | -
Enoyl-[acyl-carrier-protein] reductase (NADPH) (n-C6:0) | H+ + NADPH + Trans-Hex-2-enoyl-[acyl-carrier protein] => Hexanoyl-ACP (n-C6:0ACP) + NADP+ | cytosol | 2.3.1.86 | ALW85_RS11515 | -
Enoyl-[acyl-carrier-protein] reductase (NADPH) (n-C8:0) | H+ + NADPH + Trans-Oct-2-enoyl-[acyl-carrier protein] => NADP+ + Octanoyl-ACP (n-C8:0ACP) | cytosol | 2.3.1.86 | ALW85_RS11515 | -
Flavin reductase | H+ + NADPH + Riboflavin => NADP+ + Reduced riboflavin | cytosol | 1.5.1.30, 1.5.1.41 | ALW85_RS03125 or (ALW85_RS04465 and ALW85_RS04460) | -
Glycerol-2-phosphate phosphatase | H2O + Glycerol 2-phosphate => Glycerol + Phosphate | cytosol | 3.1.3.19 | ALW85_RS10165 | -
Glucose 6-phosphate dehydrogenase | NADP+ + D-Glucose 6-phosphate <=> H+ + NADPH + 6-phospho-D-glucono-1,5-lactone | cytosol | 1.1.1.363, 1.1.1.49 | ALW85_RS02105 | -
GDP diphosphokinase | ATP + GDP => AMP + H+ + Guanosine 3',5'-bis(diphosphate) | cytosol | 2.7.6.5 | ALW85_RS01940 | -
Guanosine 3'-diphosphate 5'-triphosphate 3'-diphosphatase | Guanosine 3'-diphosphate 5'-triphosphate + H2O => GTP + Diphosphate | cytosol | 3.1.7.2 | ALW85_RS01940 | -